Organism: Homo sapiens
Source: Almen2009, classes

Members (20):
- ITGA1, ITGA10, ITGA11, ITGA2, ITGA2B, ITGA3, ITGA5, ITGA6, ITGA7, ITGA8, ITGA9, ITGAL, ITGAV, ITGB1, ITGB2, ITGB3, ITGB4, ITGB6, ITGB7, ITGB8

Category: Integrin;Other_receptors